Fibrinogen
KEGG compound C00393
Also called: Coagulation factor I

Classification:
  Anatomical Therapeutic Chemical (ATC) classification > B BLOOD AND BLOOD FORMING ORGANS > B02 ANTIHEMORRHAGICS > B02B VITAMIN K AND OTHER HEMOSTATICS > B02BB Fibrinogen > B02BB01 Fibrinogen, human
  Drug groups > Blood modifier agent > DG02016  Hemostatics > DG02014  Blood coagulation accelerant > DG02013  Blood coagulation factor > DG00167  Human fibrinogen

Comment:
  ATC code: B02BB01
  Drug group: DG00167

Cross-references:
  CAS: 9001-32-5
  PubChem: 3683
  J-GLOBAL: J209.174G
